ModelSEED model template for microbial. Each reaction is followed by the functional roles that bring it into a model.

H2O + UDP-N-acetyl-D-galactosamine <=> 2 H+ + UMP + N-Acetyl-D-galactosamine 1-phosphate (rxn09340; gapfilling)
H2O + UDP-N-acetylglucosamine <=> 2 H+ + UMP + N-Acetyl-D-glucosamine1-phosphate (rxn09341; gapfilling)
H2O + UDP-galactose <=> 2 H+ + UMP + D-Galactose 1-phosphate (rxn09348; gapfilling)
NAD + UDPglucuronate <=> NADH + CO2 + UDP-4-keto-pyranose (rxn09351; gapfilling)
L-Glutamate + UDP-4-keto-pyranose <=> 2-Oxoglutarate + uridine 5''-diphospho- (rxn09354; gapfilling)
H2O + UDPglucuronate <=> H+ + UMP + D-Glucuronate 1-phosphate (rxn09355; gapfilling)
ATP + UDP-MurNAc + L-alanine-D-glutamate-meso-2,6-diaminoheptanedioate <=> ADP + Phosphate + H+ + UDP-N-acetylmuramoyl-L-alanyl-D-gamma-glutamyl-meso-2-6-diaminopimelate (rxn09358; gapfilling)
H2O + UDP-N-acetylmuramoyl-L-alanyl-D-gamma-glutamyl-meso-2,6-diaminopimelate-D-alanine <=> D-Alanine + UDP-N-acetylmuramoyl-L-alanyl-D-gamma-glutamyl-meso-2-6-diaminopimelate (rxn09359; gapfilling)
ATP + UDP-MurNAc + L-alanine-D-glutamate-meso-2,6-diaminoheptanedioate-D-alanine <=> ADP + Phosphate + H+ + UDP-N-acetylmuramoyl-L-alanyl-D-gamma-glutamyl-meso-2,6-diaminopimelate-D-alanine (rxn09360; gapfilling)
H2O + undecaprenyl phosphate-4-amino-4-formyl-L-arabinose <=> Formate + undecaprenyl phosphate-4-amino-4-deoxy-L-arabinose (rxn09363; gapfilling)
2 H2O + O2 + Urate <=> CO2 + H2O2 + Allantoin (rxn09370; gapfilling)
UDP-glucose + glycogen(n-1) <=> UDP + Glycogen (rxn09398; gapfilling)
Amylose <=> Glycogen (rxn09399; gapfilling)
Succinate + Ubiquinone-6 <=> Fumarate + Ubiquinol-6 (rxn09417; gapfilling)
6 NADPH + Acetyl-CoA + 8 H+ + 3 Malonyl-CoA <=> 2 H2O + 6 NADP + 4 CoA + 3 CO2 + octanoate (rxn09420; gapfilling)
6 NADPH + Acetyl-CoA + 9 H+ + 3 Malonyl-CoA <=> 3 H2O + 6 NADP + 3 CoA + 3 CO2 + Octanoyl-CoA (rxn09421; gapfilling)
6 NADPH + 6 H+ + 3 Malonyl-acyl-carrierprotein- + Acetyl-ACP <=> 3 H2O + 6 NADP + 3 CO2 + Octanoyl-ACP + 3 ACP (rxn09422; gapfilling)
2 NADPH + 3 H+ + Malonyl-CoA + tetracosanoate <=> H2O + 2 NADP + CoA + CO2 + hexacosanoate (rxn09423; gapfilling)
6 NADPH + 9 H+ + 3 Malonyl-CoA + ocdca <=> 3 H2O + 6 NADP + 3 CoA + 3 CO2 + tetracosanoate (rxn09424; gapfilling)
4 NADPH + 2 O2 + 4 H+ + Malonyl-acyl-carrierprotein- + Palmitoyl-ACP <=> 5 H2O + 4 NADP + CO2 + ACP + Octadecynoyl-ACP (rxn09425; gapfilling)
3 NADPH + O2 + 3 H+ + Malonyl-acyl-carrierprotein- + Palmitoyl-ACP <=> 3 H2O + 3 NADP + CO2 + ACP + Octadecenoyl-ACP (rxn09426; gapfilling)
2 NADPH + 3 H+ + Malonyl-CoA + Palmitoyl-CoA <=> H2O + 2 NADP + CoA + CO2 + strcoa (rxn09427; gapfilling)
2 NADPH + 2 H+ + Malonyl-acyl-carrierprotein- + Palmitoyl-ACP <=> H2O + 2 NADP + CO2 + ACP + Octadecanoyl-ACP (rxn09428; gapfilling)
2 NADPH + 3 H+ + Malonyl-CoA + Palmitate <=> H2O + 2 NADP + CoA + CO2 + ocdca (rxn09429; gapfilling)
3 NADPH + O2 + 2 H+ + Myristoyl-ACP + Malonyl-acyl-carrierprotein- <=> 3 H2O + 3 NADP + CO2 + ACP + Hexadecenoyl-ACP (rxn09430; gapfilling)
2 NADPH + 3 H+ + Malonyl-CoA + Myristoyl-CoA <=> H2O + 2 NADP + CoA + CO2 + Palmitoyl-CoA (rxn09431; gapfilling)
2 NADPH + H+ + Myristoyl-ACP + Malonyl-acyl-carrierprotein- <=> H2O + 2 NADP + CO2 + ACP + Palmitoyl-ACP (rxn09432; gapfilling)
2 NADPH + 3 H+ + Malonyl-CoA + Myristic acid <=> H2O + 2 NADP + CoA + CO2 + Palmitate (rxn09433; gapfilling)
3 NADPH + O2 + 2 H+ + Dodecanoyl-ACP + Malonyl-acyl-carrierprotein- <=> 3 H2O + 3 NADP + CO2 + ACP + Tetradecenoyl-ACP (rxn09434; gapfilling)
2 NADPH + 3 H+ + Malonyl-CoA + Lauroyl-CoA <=> H2O + 2 NADP + CoA + CO2 + Myristoyl-CoA (rxn09435; gapfilling)
2 NADPH + 2 H+ + Dodecanoyl-ACP + Malonyl-acyl-carrierprotein- <=> H2O + 2 NADP + CO2 + Myristoyl-ACP + ACP (rxn09436; gapfilling)
2 NADPH + 3 H+ + Malonyl-CoA + ddca <=> H2O + 2 NADP + CoA + CO2 + Myristic acid (rxn09437; gapfilling)
2 NADPH + 3 H+ + Malonyl-CoA + Decanoyl-CoA <=> H2O + 2 NADP + CoA + CO2 + Lauroyl-CoA (rxn09438; gapfilling)
2 NADPH + 2 H+ + Decanoyl-ACP + Malonyl-acyl-carrierprotein- <=> H2O + 2 NADP + CO2 + Dodecanoyl-ACP + ACP (rxn09439; gapfilling)
2 NADPH + 3 H+ + Malonyl-CoA + Decanoate <=> H2O + 2 NADP + CoA + CO2 + ddca (rxn09440; gapfilling)
2 NADPH + 3 H+ + Malonyl-CoA + Octanoyl-CoA <=> H2O + 2 NADP + CoA + CO2 + Decanoyl-CoA (rxn09441; gapfilling)
2 NADPH + 2 H+ + Octanoyl-ACP + Malonyl-acyl-carrierprotein- <=> H2O + 2 NADP + CO2 + Decanoyl-ACP + ACP (rxn09442; gapfilling)
2 NADPH + 3 H+ + Malonyl-CoA + octanoate <=> H2O + 2 NADP + CoA + CO2 + Decanoate (rxn09443; gapfilling)
ATP + CoA + octanoate <=> PPi + AMP + Octanoyl-CoA (rxn09444; gapfilling)
ATP + CoA + H+ + hexacosanoate <=> PPi + AMP + Hexacosanoyl-CoA (rxn09445; gapfilling)
ATP + CoA + tetracosanoate <=> PPi + AMP + Lignoceroyl-CoA (rxn09446; gapfilling)
ATP + CoA + H+ + octadecynoate <=> PPi + AMP + Octadecynoyl-CoA (rxn09447; gapfilling)
ATP + CoA + H+ + tetradecenoate <=> PPi + AMP + Tetradecenoyl-CoA (rxn09451; gapfilling)
ATP + CoA + ddca <=> PPi + AMP + Lauroyl-CoA (rxn09452; gapfilling)
ATP + CoA + Decanoate <=> PPi + AMP + Decanoyl-CoA (rxn09453; gapfilling)
H2O + Octadecynoyl-ACP <=> ACP + octadecynoate (rxn09454; gapfilling)
H2O + Octadecenoyl-ACP <=> ACP + octadecenoate (rxn09455; gapfilling)
NADPH + O2 + H+ + Octadecenoyl-CoA <=> 2 H2O + NADP + Octadecynoyl-CoA (rxn09457; gapfilling)
NADPH + O2 + 2 H+ + strcoa <=> 2 H2O + NADP + Octadecenoyl-CoA (rxn09458; gapfilling)
NADPH + O2 + 2 H+ + Palmitoyl-CoA <=> 2 H2O + NADP + Hexadecenoyl-CoA (rxn09459; gapfilling)
NADPH + O2 + 2 H+ + Myristoyl-CoA <=> 2 H2O + NADP + Tetradecenoyl-CoA (rxn09460; gapfilling)
NAD + (S)-3-Hydroxyhexacosyl-CoA <=> NADH + H+ + 3-Oxohexacosyl-CoA (rxn09461; gapfilling)
3 H2O + 3 NAD + 3 O2 + 3 CoA + Octanoyl-CoA <=> 3 NADH + 4 Acetyl-CoA + 3 H2O2 + 3 H+ (rxn09462; gapfilling)
3 H2O + 3 NAD + 3 O2 + 3 CoA + Lignoceroyl-CoA <=> 3 NADH + 3 Acetyl-CoA + 3 H2O2 + 3 H+ + strcoa (rxn09463; gapfilling)
8 H2O + 8 NAD + 6 O2 + 8 CoA + Octadecynoyl-CoA <=> 8 NADH + 9 Acetyl-CoA + 6 H2O2 + 9 H+ (rxn09464; gapfilling)
8 H2O + 8 NAD + NADPH + 7 O2 + 8 CoA + Octadecynoyl-CoA <=> 8 NADH + NADP + 9 Acetyl-CoA + 7 H2O2 + 8 H+ (rxn09465; gapfilling)
8 H2O + 8 NAD + 2 NADPH + 8 O2 + 8 CoA + Octadecynoyl-CoA <=> 8 NADH + 2 NADP + 9 Acetyl-CoA + 8 H2O2 + 7 H+ (rxn09466; gapfilling)
8 H2O + 8 NAD + 7 O2 + 8 CoA + Octadecenoyl-CoA <=> 8 NADH + 9 Acetyl-CoA + 7 H2O2 + 9 H+ (rxn09467; gapfilling)
8 H2O + 8 NAD + NADPH + 8 O2 + 8 CoA + Octadecenoyl-CoA <=> 8 NADH + NADP + 9 Acetyl-CoA + 8 H2O2 + 8 H+ (rxn09468; gapfilling)
7 H2O + 7 NAD + 6 O2 + 7 CoA + Hexadecenoyl-CoA <=> 7 NADH + 8 Acetyl-CoA + 6 H2O2 + 8 H+ (rxn09469; gapfilling)
7 H2O + 7 NAD + NADPH + 7 O2 + 7 CoA + Hexadecenoyl-CoA <=> 7 NADH + NADP + 8 Acetyl-CoA + 7 H2O2 + 7 H+ (rxn09470; gapfilling)
6 H2O + 6 NAD + 5 O2 + 6 CoA + Tetradecenoyl-CoA <=> 6 NADH + 7 Acetyl-CoA + 5 H2O2 + 7 H+ (rxn09471; gapfilling)
6 H2O + 6 NAD + NADPH + 6 O2 + 6 CoA + Tetradecenoyl-CoA <=> 6 NADH + NADP + 7 Acetyl-CoA + 6 H2O2 + 6 H+ (rxn09472; gapfilling)
H2O + trans-Hexacos-2-enoyl-CoA <=> (S)-3-Hydroxyhexacosyl-CoA (rxn09473; gapfilling)
O2 + Hexacosanoyl-CoA <=> H2O2 + trans-Hexacos-2-enoyl-CoA (rxn09474; gapfilling)
O2 + strcoa <=> H2O2 + (2E)-Octadecenoyl-CoA (rxn09475; gapfilling)
O2 + Palmitoyl-CoA <=> H2O2 + (2E)-Hexadecenoyl-CoA (rxn09476; gapfilling)
O2 + Myristoyl-CoA <=> H2O2 + (2E)-Tetradecenoyl-CoA (rxn09477; gapfilling)
O2 + Lauroyl-CoA <=> H2O2 + (2E)-Dodecenoyl-CoA (rxn09478; gapfilling)
O2 + Decanoyl-CoA <=> H2O2 + (2E)-Decenoyl-CoA (rxn09479; gapfilling)
CoA + 3-Oxohexacosyl-CoA <=> Acetyl-CoA + H+ + Lignoceroyl-CoA (rxn09480; gapfilling)
UTP + H+ + N-Acetyl-D-glucosamine1-phosphate <=> PPi + UDP-N-acetyl-D-galactosamine (rxn09486; gapfilling)
H2O + NADP + L-Glutamate5-semialdehyde <=> NADPH + L-Glutamate + 2 H+ (rxn09487; gapfilling)
Tetrahydrofolate + S-aminomethyldihydrolipoamide <=> NH3 + 5-10-Methylenetetrahydrofolate + Dihydrolipoamide (rxn09498; gapfilling)
Glycine + H+ + Lipoamide <=> CO2 + S-aminomethyldihydrolipoamide (rxn09499; gapfilling)
ATP + D-Glucose <=> ADP + H+ + beta-D-Glucose 6-phosphate (rxn09502; gapfilling)
GDP-mannose + alpha-D-mannosyl-beta-D-mannosyl-diacylchitobiosyldiphosphodolichol <=> GDP + H+ + (alpha-D-mannosyl)2-beta-D-mannosyl-diacetylchitobiosyldiphosphodolichol (rxn09506; gapfilling)
GDP-mannose + Man-beta1->4GlcNAc-beta1->4GlcNAc-PP-Dol <=> GDP + alpha-D-mannosyl-beta-D-mannosyl-diacylchitobiosyldiphosphodolichol (rxn09507; gapfilling)
GDP-mannose + (alpha-D-mannosyl)3-beta-D-mannosyl-diacetylchitodiphosphodolichol <=> GDP + (alpha-D-Mannosyl)4-beta-D-mannosyl-diacetylchitobiosyldiphosphodolichol (rxn09508; gapfilling)
GDP-mannose + (alpha-D-mannosyl)2-beta-D-mannosyl-diacetylchitobiosyldiphosphodolichol <=> GDP + H+ + (alpha-D-mannosyl)3-beta-D-mannosyl-diacetylchitodiphosphodolichol (rxn09509; gapfilling)
H2O + dGTP <=> Phosphate + H+ + dGDP (rxn09516; gapfilling)
H2O + dGDP <=> Phosphate + H+ + dGMP (rxn09517; gapfilling)
L-Alanine + GSH <=> Cys-Gly + 5-L-Glutamyl-L-alanine (rxn09521; gapfilling)
FADH2 + Ubiquinone-6 <=> FAD + Ubiquinol-6 (rxn09522; gapfilling)
NADH + H+ + Ubiquinone-6 <=> NAD + Ubiquinol-6 (rxn09523; gapfilling)
H2O + 3',5'-Cyclic CMP <=> CMP + H+ (rxn09559; gapfilling)
GDP + GTP + H+ <=> Phosphate + GppppG (rxn09564; gapfilling)
ADP + GTP + H+ <=> Phosphate + P1-(5'-adenosyl),P4-(5'-guanosyl) tetraphosphate (rxn09565; gapfilling)
NAD + GSH + Formaldehyde <=> NADH + H+ + S-Formylglutathione (rxn09567; gapfilling)
0.5 O2 + 2-Octaprenylphenol (5 repeating units) <=> 2-Octaprenyl-6-hydroxyphenol (5 repeating units) (rxn09568; gapfilling)
0.5 O2 + 2-Octaprenyl-6-methoxyphenol (5 repeating units) <=> 2-Octaprenyl-6-methoxy-1,4-benzoquinol (5 repeating units) (rxn09570; gapfilling)
0.5 O2 + 2-Octaprenyl3-methyl-6-methoxy-1,4-benzoquinol (5 repeating units) <=> 2-Octaprenyl-3-methyl-5-hydroxy-6-methoxy-1,4-benzoquinol (5 repeating units) (rxn09571; gapfilling)
S-Adenosyl-L-methionine + 2-Octaprenyl-6-methoxy-1,4-benzoquinol (5 repeating units) <=> S-Adenosyl-homocysteine + H+ + 2-Octaprenyl3-methyl-6-methoxy-1,4-benzoquinol (5 repeating units) (rxn09572; gapfilling)
S-Adenosyl-L-methionine + 2-Octaprenyl-6-hydroxyphenol (5 repeating units) <=> S-Adenosyl-homocysteine + H+ + 2-Octaprenyl-6-methoxyphenol (5 repeating units) (rxn09573; gapfilling)
S-Adenosyl-L-methionine + 2-Octaprenyl-3-methyl-5-hydroxy-6-methoxy-1,4-benzoquinol (5 repeating units) <=> S-Adenosyl-homocysteine + H+ + Ubiquinol-6 (rxn09575; gapfilling)
ATP + Phytosphingosine <=> ADP + Phytosphingosine 1-phosphate (rxn09578; gapfilling)
H2O + Phytosphingosine 1-phosphate <=> Phosphate + H+ + Phytosphingosine (rxn09579; gapfilling)
Phytosphingosine 1-phosphate <=> H+ + Phosphoethanolamine + 2-Hydroxy-hexadecanal (rxn09581; gapfilling)
NADPH + O2 + H+ + Ceramide-2 Phytosphingosine:n-C26:0) <=> H2O + NADP + Ceramide-3 Phytosphingosine:n-C26:0OH) (rxn09600; gapfilling)
NADPH + O2 + H+ + Ceramide-2 Phytosphingosine:n-C24:0) <=> H2O + NADP + Ceramide-3 Phytosphingosine:n-C24:0OH) (rxn09601; gapfilling)
Phytosphingosine + Hexacosanoyl-CoA <=> CoA + 2 H+ + Ceramide-2 Phytosphingosine:n-C26:0) (rxn09602; gapfilling)
Phytosphingosine + Lignoceroyl-CoA <=> CoA + H+ + Ceramide-2 Phytosphingosine:n-C24:0) (rxn09603; gapfilling)
NADPH + O2 + H+ + Ceramide-1 Sphinganine:n-C26:0) <=> H2O + NADP + Ceramide-2' Sphinganine:n-C26:0OH) (rxn09604; gapfilling)
NADPH + O2 + H+ + Ceramide-1 Sphinganine:n-C24:0) <=> H2O + NADP + Ceramide-2' Sphinganine:n-C24:0OH) (rxn09605; gapfilling)
Sphinganine + Hexacosanoyl-CoA <=> CoA + 2 H+ + Ceramide-1 Sphinganine:n-C26:0) (rxn09606; gapfilling)
Sphinganine + Lignoceroyl-CoA <=> CoA + H+ + Ceramide-1 Sphinganine:n-C24:0) (rxn09607; gapfilling)
NADPH + O2 + H+ + Ceramide-1 Sphinganine:n-C26:0) <=> H2O + NADP + Ceramide-2 Phytosphingosine:n-C26:0) (rxn09608; gapfilling)
NADPH + O2 + H+ + Ceramide-1 Sphinganine:n-C24:0) <=> H2O + NADP + Ceramide-2 Phytosphingosine:n-C24:0) (rxn09609; gapfilling)
UTP + Mevalonic acid <=> UDP + H+ + 5-phosphomevalonate (rxn09614; gapfilling)
GTP + Mevalonic acid <=> GDP + H+ + 5-phosphomevalonate (rxn09615; gapfilling)
CTP + Mevalonic acid <=> H+ + CDP + 5-phosphomevalonate (rxn09616; gapfilling)
O2 + S-Adenosyl-L-methionine + Zymosterol <=> 2 H2O + S-Adenosyl-homocysteine + H+ + 5,7,22,24(28)-Ergostatetraenol (rxn09619; gapfilling)
3 NADPH + 3 O2 + 2 H+ + 4,4-dimethylzymosterol <=> 4 H2O + 3 NADP + intermediate-methylzymosterol-I (rxn09622; gapfilling)
NADPH + H+ + zymosterol intermediate 2 <=> NADP + Zymosterol (rxn09623; gapfilling)
NAD + intermediate-methylzymosterol-I <=> NADH + CO2 + intermediate-methylzymosterol-II (rxn09626; gapfilling)
NADPH + H+ + 4,4-dimethylcholesta-8,14,24-trienol <=> NADP + 4,4-dimethylzymosterol (rxn09629; gapfilling)
2 H2O + TPP <=> 2 Phosphate + 2 H+ + Thiamin (rxn09632; gapfilling)
ATP + NADH + H+ + L-2-Aminoadipate <=> NAD + PPi + AMP + Allysine (rxn09637; gapfilling)
ATP + NADPH + H+ + L-2-Aminoadipate <=> NADP + PPi + AMP + Allysine (rxn09638; gapfilling)
H2O + O2 + N1-Acetylspermidine <=> H2O2 + 3-Aminopropanal + N-Acetylputrescine (rxn09878; gapfilling)
Acetyl-CoA + Spermine <=> CoA + H+ + N1-Acetylspermine (rxn09880; gapfilling)
H2O + NADP + Indoleacetaldehyde <=> NADPH + 2 H+ + Indoleacetate (rxn09882; gapfilling)
O-Acetyl-L-serine + Selenide <=> Acetate + H+ + L-Selenocysteine (rxn09886; gapfilling)
S-Adenosyl-L-methionine + Cytosine <=> S-Adenosyl-homocysteine + H+ + 5-Methylcytosine (rxn09888; gapfilling)
2,3-Dihydroxy-3-methylvalerate <=> H2O + (R)-2-Oxo-3-methylpentanoate (rxn09889; gapfilling)
H2O + NAD + L-Isoleucine <=> NADH + NH3 + H+ + (R)-2-Oxo-3-methylpentanoate (rxn09896; gapfilling)
ATP + 2 L-Threonine <=> ADP + Phosphate + H+ + Thr-Thr (rxn09898; gapfilling)
ATP + L-Alanine + L-Valine <=> ADP + Phosphate + H+ + Ala-Val (rxn09899; gapfilling)
ATP + L-Serine + L-Valine <=> ADP + Phosphate + H+ + Ser-Val (rxn09900; gapfilling)
ATP + Glycine + L-Leucine <=> ADP + Phosphate + H+ + Gly-Leu (rxn09901; gapfilling)
ATP + L-Serine + L-Leucine <=> ADP + Phosphate + H+ + Ser-Leu (rxn09902; gapfilling)
ATP + L-Alanine + L-Leucine <=> ADP + Phosphate + H+ + Ala-Leu (rxn09903; gapfilling)
ATP + L-Leucine + L-Threonine <=> ADP + Phosphate + H+ + Thr-Leu (rxn09904; gapfilling)
ATP + L-Alanine + L-Isoleucine <=> ADP + Phosphate + H+ + Ala-Ile (rxn09905; gapfilling)
ATP + L-Serine + L-Isoleucine <=> ADP + Phosphate + H+ + Ser-Ile (rxn09906; gapfilling)
ATP + Glycine + L-Methionine <=> ADP + Phosphate + H+ + Gly-Met (rxn09907; gapfilling)
ATP + Glycine + L-Alanine <=> ADP + Phosphate + H+ + L-alanylglycine (rxn09908; gapfilling)
ATP + L-Alanine + L-Methionine <=> ADP + Phosphate + H+ + Ala-Met (rxn09909; gapfilling)
ATP + L-Serine + L-Methionine <=> ADP + Phosphate + H+ + Ser-Met (rxn09910; gapfilling)
ATP + L-Methionine + L-Threonine <=> ADP + Phosphate + H+ + Thr-Met (rxn09911; gapfilling)
ATP + 2 L-Methionine <=> ADP + Phosphate + H+ + Met-Met (rxn09912; gapfilling)
ATP + Glycine + L-Phenylalanine <=> ADP + Phosphate + H+ + Gly-Phe (rxn09913; gapfilling)
ATP + L-Alanine + L-Phenylalanine <=> ADP + Phosphate + H+ + Ala-Phe (rxn09914; gapfilling)
ATP + L-Serine + L-Phenylalanine <=> ADP + Phosphate + H+ + Ser-Phe (rxn09915; gapfilling)
ATP + L-Phenylalanine + L-Threonine <=> ADP + Phosphate + H+ + Thr-Phe (rxn09916; gapfilling)
ATP + L-Methionine + L-Phenylalanine <=> ADP + Phosphate + H+ + Met-Phe (rxn09917; gapfilling)
ATP + Glycine + L-Tyrosine <=> ADP + Phosphate + H+ + Gly-Tyr (rxn09918; gapfilling)
ATP + Glycine + L-Serine <=> ADP + Phosphate + H+ + L-Serylglycine (rxn09919; gapfilling)
ATP + L-Alanine + L-Tyrosine <=> ADP + Phosphate + H+ + Ala-Tyr (rxn09920; gapfilling)
ATP + L-Serine + L-Tyrosine <=> ADP + Phosphate + H+ + Ser-Tyr (rxn09921; gapfilling)
ATP + L-Methionine + L-Tyrosine <=> ADP + Phosphate + H+ + Met-Tyr (rxn09922; gapfilling)
ATP + L-Alanine + L-Tryptophan <=> ADP + Phosphate + H+ + Ala-Trp (rxn09923; gapfilling)
ATP + L-Serine + L-Tryptophan <=> ADP + Phosphate + H+ + Ser-Trp (rxn09924; gapfilling)
ATP + Glycine + L-Glutamine <=> ADP + Phosphate + H+ + Gly-Gln (rxn09925; gapfilling)
ATP + L-Alanine + L-Glutamine <=> ADP + Phosphate + H+ + Ala-Gln (rxn09926; gapfilling)
ATP + L-Glutamine + L-Serine <=> ADP + Phosphate + H+ + Ser-Gln (rxn09927; gapfilling)
ATP + L-Glutamine + L-Threonine <=> ADP + Phosphate + H+ + Thr-Gln (rxn09928; gapfilling)
ATP + L-Alanine + L-Asparagine <=> ADP + Phosphate + H+ + Ala-Asn (rxn09929; gapfilling)
ATP + Glycine + L-Threonine <=> ADP + Phosphate + H+ + Thr-Gly (rxn09930; gapfilling)
ATP + L-Alanine + L-Histidine <=> ADP + Phosphate + Ala-His (rxn09931; gapfilling)
ATP + L-Serine + L-Histidine <=> ADP + Phosphate + H+ + Ser-His (rxn09932; gapfilling)
ATP + L-Methionine + L-Histidine <=> ADP + Phosphate + H+ + Met-His (rxn09933; gapfilling)
ATP + L-Alanine + L-Serine <=> ADP + Phosphate + H+ + Ser-Ala (rxn09935; gapfilling)
ATP + L-Alanine + L-Serine <=> ADP + Phosphate + H+ + Ala-Ser (rxn09936; gapfilling)
ATP + 2 L-Serine <=> ADP + Phosphate + H+ + Ser-Ser (rxn09937; gapfilling)
ATP + Glycine + L-Cysteine <=> ADP + Phosphate + H+ + Gly-Cys (rxn09938; gapfilling)
trdrd + L-methionine R-oxide <=> H2O + L-Methionine + trdox (rxn09940; gapfilling)
H2O2 + L-Methionine <=> H2O + L-methionine R-oxide (rxn09941; gapfilling)
H2O2 + L-Methionine <=> H2O + L-Methionine S-oxide (rxn09942; gapfilling)
MTTL + O-Succinyl-L-homoserine <=> Succinate + L-Methionine + H+ (rxn09948; gapfilling)
2 Acetyl-CoA + Spermine <=> 2 CoA + 2 H+ + N1,N12-Diacetylspermine (rxn09949; gapfilling)
L-Aspartate + 4-methylthio 2-oxobutyrate <=> Oxaloacetate + L-Methionine (rxn09950; gapfilling)
Starch <=> Dextrin (rxn09952; gapfilling)
H2O + NAD + Decanal <=> NADH + 2 H+ + Decanoate (rxn09956; gapfilling)
H2O + NAD + Dodecanal <=> NADH + 2 H+ + ddca (rxn09958; gapfilling)
H2O + NAD + tetradecanal <=> NADH + 2 H+ + Myristic acid (rxn09960; gapfilling)
H2O + NAD + Pentadecanal <=> NADH + 2 H+ + pentadecanoate (C15:0) (rxn09961; gapfilling)
H2O + NAD + Propanal <=> NADH + 2 H+ + Propionate (rxn09967; gapfilling)
H2O + NAD + pentanal <=> NADH + 2 H+ + Valerate (rxn09972; gapfilling)
H2O + NAD + hexanal <=> NADH + 2 H+ + Hexanoate (rxn09973; gapfilling)
H2O + NAD + Heptanal <=> NADH + 2 H+ + HPA (rxn09974; gapfilling)
H2O + Phytate <=> Phosphate + Inositol 1,3,4,5,6-pentakisphosphate (rxn09991; gapfilling)
Heme + 2 L-Cysteine <=> C15817 (rxn10001; gapfilling)
3 O2 + Heme <=> 2 H+ + Heme D (rxn10002; gapfilling)
CTP + L-Cysteine + 4-phosphopantothenate <=> Phosphate + H+ + CDP + (R)-4'-Phosphopantothenoyl-L-cysteine (rxn10003; gapfilling)
L-Glutamine + H+ + ribose-5-phosphate + Glyceraldehyde3-phosphate <=> Pyridoxal phosphate + unknown 2 (rxn10005; gapfilling)
Fe+2 + Sirochlorin <=> 3 H+ + Siroheme (rxn10007; gapfilling)
ATP + CoA + Fatty acid (Iso-C16:1) <=> PPi + AMP + Iso-C16:1 CoA (rxn10019; gapfilling)
ATP + CoA + Fatty acid (Anteiso-C17:1) <=> PPi + AMP + Anteiso-C17:1 CoA (rxn10020; gapfilling)
ATP + CoA + Fatty acid (Iso-C17:1) <=> PPi + AMP + Iso-C17:1 CoA (rxn10021; gapfilling)
11 NADPH + 16 H+ + 6 Malonyl-CoA + 2-Methylbutyryl-CoA <=> 5 H2O + 11 NADP + 7 CoA + 6 CO2 + Fatty acid (Anteiso-C17:1) (rxn10026; gapfilling)
15 NADPH + Acetyl-CoA + 22 H+ + 8 Malonyl-CoA <=> 7 H2O + 15 NADP + 9 CoA + 8 CO2 + octadecenoate (rxn10030; gapfilling)
11 NADPH + 16 H+ + 6 Malonyl-CoA + Isobutyryl-CoA <=> 5 H2O + 11 NADP + 7 CoA + 6 CO2 + Fatty acid (Iso-C16:1) (rxn10034; gapfilling)
13 NADPH + Acetyl-CoA + 19 H+ + 7 Malonyl-CoA <=> 6 H2O + 13 NADP + 8 CoA + 7 CO2 + hexadecenoate (rxn10036; gapfilling)
11 NADPH + 16 H+ + 6 Malonyl-CoA + Isovaleryl-CoA <=> 5 H2O + 11 NADP + 7 CoA + 6 CO2 + Fatty acid (Iso-C17:1) (rxn10038; gapfilling)
O2 + hemeO <=> H2O + hemeA (rxn10048; gapfilling)
ATP + Deoxyinosine <=> ADP + H+ + dIMP (rxn10055; gapfilling)
NAD + GTP <=> NADP + GDP + H+ (rxn10056; gapfilling)
NAD + dATP <=> NADP + H+ + dADP (rxn10057; gapfilling)
NAD + dGTP <=> NADP + H+ + dGDP (rxn10058; gapfilling)
NAD + dCTP <=> NADP + H+ + dCDP (rxn10059; gapfilling)
FAD + Choline <=> Betaine aldehyde + FADH2 (rxn10062; gapfilling)
H2O + NAD + FAD + Butyryl-CoA <=> NADH + H+ + Acetoacetyl-CoA + FADH2 (rxn10074; gapfilling)
Undecaprenyl-diphospho N-acetylglucosamine-N-acetylmannosaminuronate-N-acetamido-4,6-dideoxy-D-galactose <=> H+ + Bactoprenyl diphosphate + Enterobacterial common antigen polysaccharide (Ecoli) (rxn10078; gapfilling)
2 UDP-glucose + 2 CDPethanolamine + 3 CMP-KDO + kdo2-lipid a + 3 ADP-L-glycero-D-manno-heptose <=> 3 ADP + 2 UDP + 3 CMP + 3 H+ + 2 CDP + lipopolysaccharide (Ecoli) (rxn10088; gapfilling)
S-Adenosyl-L-methionine + 2-Demethylmenaquinone 8 => S-Adenosyl-homocysteine + H+ + Menaquinone 8 (rxn10094; conditional)
  requires: Ubiquinone/menaquinone biosynthesis methyltransferase UbiE (EC 2.1.1.-)
NADPH + Dodecanoyl-ACP + Malonyl-acyl-carrierprotein- <=> NADP + CO2 + HMA + ACP (rxn10100; gapfilling)
2 NADH + Acetyl-CoA + 2 H+ <=> 2 NAD + CoA + Ethanol (rxn10139; gapfilling)
ATP + L-Lysine + Phosphatidylglycerol dihexadecanoyl <=> PPi + AMP + Palmitoyllysylphophatidylglycerol (rxn10325; gapfilling)
ATP + L-Lysine + Phosphatidylglycerol ditetradecanoyl <=> PPi + AMP + Myristoyllysylphophatidylglycerol (rxn10326; gapfilling)
ATP + L-Lysine + Phosphatidylglycerol dioctadecanoyl <=> PPi + AMP + Stearoyllysylphophatidylglycerol (rxn10327; gapfilling)
ATP + L-Lysine + Diisoheptadecanoylphosphatidylglycerol <=> PPi + AMP + Isoheptadecanoyllysylphophatidylglycerol (rxn10328; gapfilling)
ATP + L-Lysine + Dianteisoheptadecanoylphosphatidylglycerol <=> PPi + AMP + Anteisoheptadecanoyllysylphophatidylglycerol (rxn10329; gapfilling)
ATP + L-Lysine + Diisotetradecanoylphosphatidylglycerol <=> PPi + AMP + Isotetradecanoyllysylphophatidylglycerol (rxn10330; gapfilling)
ATP + L-Lysine + Diisopentadecanoylphosphatidylglycerol <=> PPi + AMP + Isopentadecanoyllysylphophatidylglycerol (rxn10331; gapfilling)
ATP + L-Lysine + Dianteisopentadecanoylphosphatidylglycerol <=> PPi + AMP + Anteisopentadecanoyllysylphophatidylglycerol (rxn10332; gapfilling)
ATP + L-Lysine + Diisohexadecanoylphosphatidylglycerol <=> PPi + AMP + Isohexadecanoyllysylphophatidylglycerol (rxn10333; gapfilling)
Amylose <=> Maltopentaose (rxn10348; gapfilling)
Phosphate + branching glycogen <=> Glucose-1-phosphate + glycogen(n-1)branch (rxn10363; gapfilling)
10-Formyltetrahydrofolate + uridine 5''-diphospho- <=> Tetrahydrofolate + uridine 5''-diphospho-one (rxn10381; gapfilling)
Undecaprenylphosphate + uridine 5''-diphospho-one <=> UDP + H+ + undecaprenyl phosphate-4-amino-4-formyl-L-arabinose (rxn10382; gapfilling)
GTP + L-Lactate <=> GDP + H+ + 2-phospho-L-lactate (rxn10420; gapfilling)
Riboflavin <=> 5-hydroxybenzimidazole + unknown riboflavin degradation product (rxn10423; gapfilling)
NADH + H+ + L-Cysteine + 7-oxoheptanoic acid <=> NAD + L-Serine + 7-mercaptoheptanoic acid (rxn10424; gapfilling)
dATP + dAMP <=> 2 dADP (rxn10427; gapfilling)
Adenosylcobinamide-GDP + N1-(alpha-D-ribosyl)-5-hydroxybenzimidazole <=> H+ + GMP + Adenosylcobalamin-HBI (rxn10429; gapfilling)
H2O + Acetyl-CoA + 2-oxohexanedioic acid <=> CoA + H+ + (R)-(homo)2citrate (rxn10433; gapfilling)
Acetyl-CoA + 2-Oxoglutarate <=> CoA + H+ + trans-homoaconitate (rxn10434; gapfilling)
H2O + Acetyl-CoA + 2-oxoheptanedioic acid <=> CoA + H+ + (R)-(homo)3citrate (rxn10435; gapfilling)
H2O + Acetyl-CoA + 2-oxooctanedioic acid <=> Glycerate + Pimeloyl-CoA (rxn10436; gapfilling)
H+ + 2-oxooctanedioic acid <=> CO2 + 7-oxoheptanoic acid (rxn10437; gapfilling)
H+ + 2,3-O-phytanyl-sn-glycero-1-phosphoserine <=> CO2 + 2,3-O-phytanyl-sn-glycero-1-phosphoethanolamine (rxn10440; gapfilling)
8 NADPH + 8 H+ + 2,3-di-O-geranyl-sn-glycerol-1-phospho-3'-sn-glycerol <=> 8 NADP + 2,3-di-O-phytanyl-sn-glycerol-1-phospho-3'-sn-glycerol (rxn10441; gapfilling)
Acetyl-CoA + L-beta-Lysine <=> CoA + H+ + N-epsilon-acetyl-beta-lysine (rxn10445; gapfilling)
Glycerol-3-phosphate + CDP-2,3-digeranylgeranyl-sn-glycerol <=> CMP + H+ + 2,3-di-O-geranyl-sn-glycerol-1-phospho-3'-sn-glycerol phosphate (rxn10454; gapfilling)
Glycerol-3-phosphate + CDP-2-O-(3'-hydroxy)geranyl-3-O-geranyl-sn-glycerol <=> CMP + H+ + 2-O-(3'-hydroxy)geranyl-3-O-geranyl-sn-glycerol-1-phospho-3'-sn-glycerol phosphate (rxn10455; gapfilling)
CTP + H+ + digeranylgeranylglyceryl phosphate <=> PPi + CDP-2,3-digeranylgeranyl-sn-glycerol (rxn10456; gapfilling)
CTP + H+ + 2-O-(3'-hydroxy)geranyl-3-O-geranyl-sn-glycerol <=> PPi + CDP-2-O-(3'-hydroxy)geranyl-3-O-geranyl-sn-glycerol (rxn10457; gapfilling)
ATP + coenzyme ferredoxin 420-2 (oxidized) <=> PPi + coenzyme F390 (adenosine) (rxn10466; gapfilling)
GTP + coenzyme ferredoxin 420-2 (oxidized) <=> PPi + coenzyme F390 (guanosine) (rxn10467; gapfilling)
H2O + cis-Homoaconitate <=> threo-isohomocitrate (rxn10472; gapfilling)
H2O + Acetyl-CoA + 2 ferredoxin (oxidized) 2[4Fe-4S] + tetrahydrosarcinapterin <=> CoA + CO2 + 2 H+ + 2 ferredoxin (reduced) 2[4Fe-4S] + N5-methyl-tetrahydrosarcinapterin (rxn10478; gapfilling)
H2O + sulfoethylcysteine <=> NH3 + Pyruvate + CoM (rxn10479; gapfilling)
NADH + 2 Cob(II)yrinate diamide <=> NAD + 2 Cob(I)yrinate diamide (rxn10482; gapfilling)
H2O + 2 ATP + 2 L-Glutamine + Cobyrinate <=> 2 ADP + PPi + 2 L-Glutamate + H+ + Cob(II)yrinate diamide (rxn10483; gapfilling)
Geranylgeranyl diphosphate + (S)-3-O-geranylgeranylglyceryl phosphate <=> PPi + digeranylgeranylglyceryl phosphate (rxn10485; gapfilling)
H2O + 2,3-di-O-geranyl-sn-glycerol-1-phospho-3'-sn-glycerol phosphate <=> Phosphate + 2,3-di-O-geranyl-sn-glycerol-1-phospho-3'-sn-glycerol (rxn10487; gapfilling)
H2O + 2-O-(3'-hydroxy)geranyl-3-O-geranyl-sn-glycerol-1-phospho-3'-sn-glycerol phosphate <=> Phosphate + 2-O-(3'-hydroxy)geranyl-3-O-geranyl-sn-glycerol-1-phospho-3'-sn-glycerol (rxn10488; gapfilling)
S-Dihydroorotate + coenzyme ferredoxin 420-2 (oxidized) <=> Orotate + coenzyme ferredoxin 420-2 (reduced) (rxn10489; gapfilling)
2-Amino-4-hydroxy-6-hydroxymethyl-7-8-dihydropteridinediphosphate + 4-(B-D-ribofuranosyl)aminobenzene 5'-phosphate <=> PPi + 7,8-dihydropterin-6-ylmethyl-4-(B-D-ribofuranosyl) aminobenzene 5'-phosphate (rxn10491; gapfilling)
3,7-dideoxy-D-threo-hepto-2,6-diulosonate <=> 5-Dehydroquinate (rxn10492; gapfilling)
NADH + H+ + 6-deoxy-5-ketofructose 1-phosphate <=> NAD + 6-deoxy-5-ketomannitol 1-phosphate (rxn10493; gapfilling)
NADH + H+ + 4,5-diketo-6-deoxyfructose 1-phosphate <=> NAD + 6-deoxy-5-ketofructose 1-phosphate (rxn10494; gapfilling)
(CH3)2NH + CoM <=> Methyl CoM + monomethylamine (rxn10496; gapfilling)
Isopentenyldiphosphate + methyl-3-hydroxyl diphosphate <=> PPi + 3-hydroxy-geranyl diphsophate (rxn10498; gapfilling)
H2O + 2 NADP + p-hydroxyphenylpyruvate + 4--1-D-Ribitylamino-5-aminouracil <=> 2 NADPH + NH3 + 2 H+ + Oxalate + 7,8-didemethyl-8-hydroxy-5-deazariboflavin (rxn10499; gapfilling)
NADH + H+ + coenzyme F430 precursor 2 <=> NAD + coenzyme f430 precursor 3 (rxn10510; gapfilling)
coenzyme f430 precursor 3 <=> 15,17-seco-F430-17-acid (rxn10511; gapfilling)
O2 + 2 coenzyme ferredoxin 420-2 (reduced) <=> 2 H2O + 2 coenzyme ferredoxin 420-2 (oxidized) (rxn10514; gapfilling)
coenzyme ferredoxin 420-2 (reduced) + methenyl-tetrahydrosarcinapterin <=> H+ + coenzyme ferredoxin 420-2 (oxidized) + N5,N10-methylene-5,6,7,8-tetrahydromethanopterin (rxn10515; gapfilling)
coenzyme ferredoxin 420-2 (reduced) + N5,N10-methylene-5,6,7,8-tetrahydromethanopterin <=> coenzyme ferredoxin 420-2 (oxidized) + N5-methyl-tetrahydrosarcinapterin (rxn10516; gapfilling)
NADPH + H+ + coenzyme ferredoxin 420-2 (oxidized) <=> NADP + coenzyme ferredoxin 420-2 (reduced) (rxn10518; gapfilling)
H2 + coenzyme ferredoxin 420-2 (oxidized) <=> coenzyme ferredoxin 420-2 (reduced) (rxn10519; gapfilling)
CO2 + H+ + 2 ferredoxin (reduced) 2[4Fe-4S] + methanofuran b <=> H2O + 2 ferredoxin (oxidized) 2[4Fe-4S] + formylmethanofuran b (rxn10521; gapfilling)
H+ + formylmethanofuran b + tetrahydrosarcinapterin <=> formyltetrahydrosarcinapterin + methanofuran b (rxn10522; gapfilling)
Isopentenyldiphosphate + 3-hydroxy-farnesyl diphosphate <=> PPi + 3-hydroxy-geranylgeranyl diphosphate (rxn10523; gapfilling)
D-glucose-6-phosphate + coenzyme ferredoxin 420-2 (oxidized) <=> 6-phospho-D-glucono-1-5-lactone + coenzyme ferredoxin 420-2 (reduced) (rxn10524; gapfilling)
L-Glutamate + GTP + coenzyme ferredoxin 420-0 <=> Phosphate + GDP + H+ + coenzyme ferredoxin 420-1 (rxn10525; gapfilling)
L-Glutamate + GTP + coenzyme ferredoxin 420-1 <=> Phosphate + GDP + H+ + coenzyme ferredoxin 420-2 (oxidized) (rxn10526; gapfilling)
L-Glutamate + GTP + coenzyme ferredoxin 420-2 (oxidized) <=> Phosphate + GDP + H+ + coenzyme ferredoxin 420-3 (rxn10527; gapfilling)
L-Glutamate + GTP + coenzyme ferredoxin 420-3 <=> Phosphate + GDP + H+ + coenzyme ferredoxin 420-4 (rxn10528; gapfilling)
L-Glutamate + GTP + coenzyme ferredoxin 420-4 <=> Phosphate + GDP + H+ + coenzyme ferredoxin 420-5 (rxn10529; gapfilling)
L-Glutamate + GTP + coenzyme ferredoxin 420-5 <=> Phosphate + GDP + H+ + coenzyme ferredoxin 420-6 (rxn10530; gapfilling)
L-Glutamate + GTP + coenzyme ferredoxin 420-6 <=> Phosphate + GDP + H+ + coenzyme ferredoxin 420-7 (rxn10531; gapfilling)
H2O + Glycogen <=> D-Glucose + glycogen(n-1) (rxn10533; gapfilling)
2-Oxoglutarate + L-Glutamine + coenzyme ferredoxin 420-2 (reduced) <=> 2 L-Glutamate + coenzyme ferredoxin 420-2 (oxidized) (rxn10535; gapfilling)
Isopentenyldiphosphate + 3-hydroxy-geranyl diphsophate <=> PPi + 3-hydroxy-farnesyl diphosphate (rxn10538; gapfilling)
7,8-Dihydromethanopterin + coenzyme ferredoxin 420-2 (reduced) <=> H4MPT + coenzyme ferredoxin 420-2 (oxidized) (rxn10540; gapfilling)
L-Glutamate + GTP + H4MPT <=> Phosphate + GDP + H+ + tetrahydrosarcinapterin (rxn10544; gapfilling)
H2O + 7,8-dihydropterin-6-ylmethyl-1-(4-aminophenyl)-1-deoxy-D-ribitol 5'-phosphate <=> Phosphate + 7,8-dihydropterin-6-ylmethyl-1-(4-aminophenyl)-1-deoxy-D-ribitol (rxn10545; gapfilling)
ATP + 7,8-dihydropterin-6-ylmethyl-1-(4-aminophenyl)-1-deoxy-5-[1-A-D-ribofuranosyl 5'-diphosphate]-D-ribitol <=> ADP + 7,8-dihydropterin-6-ylmethyl-1-(4-aminophenyl)-1-deoxy-5-[1-A-D-ribofuranosyl 5'-triphosphate]-D-ribitol (rxn10548; gapfilling)
S-Adenosyl-L-methionine + monomethylated 7,8-dihydromethanoterin <=> S-Adenosyl-homocysteine + H+ + 7,8-Dihydromethanopterin (rxn10551; gapfilling)
7,8-dihydropterin-6-ylmethyl-4-(B-D-ribofuranosyl) aminobenzene 5'-phosphate + coenzyme ferredoxin 420-2 (reduced) <=> 7,8-dihydropterin-6-ylmethyl-1-(4-aminophenyl)-1-deoxy-D-ribitol 5'-phosphate + coenzyme ferredoxin 420-2 (oxidized) (rxn10552; gapfilling)
H+ + 2-O-(3'-hydroxy)phytanyl-3-O-phytanyl-sn-glycero-l-phosphoserine <=> CO2 + 2-O-(3'-hydroxy)phytanyl-3-O-phytanyl-sn-glycero-l-phosphoethanolamine (rxn10553; gapfilling)
7 NADPH + 7 H+ + 2-O-(3'-hydroxy)geranyl-3-O-geranyl-sn-glycerol-1-phospho-3'-sn-glycerol <=> 7 NADP + 2-O-(3'-hydroxy)phytanyl-3-O-phytanyl-sn-glycerol-1-phospho-3'-sn-glycerol (rxn10554; gapfilling)
CoA + Indolepyruvate + 2 ferredoxin (oxidized) 2[4Fe-4S] <=> CO2 + H+ + S-2-(Indol-3-yl)acetyl-CoA + 2 ferredoxin (reduced) 2[4Fe-4S] (rxn10561; gapfilling)
CoA + Phenylpyruvate + 2 ferredoxin (oxidized) 2[4Fe-4S] <=> CO2 + H+ + Phenylacetyl-CoA + 2 ferredoxin (reduced) 2[4Fe-4S] (rxn10562; gapfilling)
CoA + p-hydroxyphenylpyruvate + 2 ferredoxin (oxidized) 2[4Fe-4S] <=> CO2 + H+ + 4-Hydroxyphenylacetyl-CoA + 2 ferredoxin (reduced) 2[4Fe-4S] (rxn10563; gapfilling)
NADH + H+ + Isopentenyldiphosphate + coenzyme ferredoxin 420-2 (oxidized) <=> NAD + DMAPP + coenzyme ferredoxin 420-2 (reduced) (rxn10564; gapfilling)
NADPH + H+ + Isopentenyldiphosphate + coenzyme ferredoxin 420-2 (oxidized) <=> NADP + DMAPP + coenzyme ferredoxin 420-2 (reduced) (rxn10565; gapfilling)
GTP + H+ + 2-phospho-L-lactate <=> PPi + lactyl-(2)-diphospho-(5')-guanosine (rxn10567; gapfilling)
CoM + monomethylamine <=> NH3 + Methyl CoM (rxn10572; gapfilling)
Methyl sulfide + CoM <=> MTTL + Methyl CoM (rxn10574; gapfilling)
H+ + formyltetrahydrosarcinapterin <=> H2O + methenyl-tetrahydrosarcinapterin (rxn10575; gapfilling)
H2O + dATP <=> Phosphate + H+ + dADP (rxn10583; gapfilling)
H2O + dCTP <=> Phosphate + H+ + dCDP (rxn10584; gapfilling)
CoA + 2-Oxoglutarate + 2 ferredoxin (oxidized) 2[4Fe-4S] <=> CO2 + H+ + Succinyl-CoA + 2 ferredoxin (reduced) 2[4Fe-4S] (rxn10585; gapfilling)
ATP + CoA + Indoleacetate <=> PPi + AMP + S-2-(Indol-3-yl)acetyl-CoA (rxn10586; gapfilling)
CoA + Pyruvate + 2 ferredoxin (oxidized) 2[4Fe-4S] <=> CO2 + Acetyl-CoA + H+ + 2 ferredoxin (reduced) 2[4Fe-4S] (rxn10588; gapfilling)
CoA + 2-Oxobutyrate + 2 ferredoxin (oxidized) 2[4Fe-4S] <=> CO2 + H+ + Propionyl-CoA + 2 ferredoxin (reduced) 2[4Fe-4S] (rxn10589; gapfilling)
H2O + PRPP <=> Phosphate + H+ + Ribose 1,5-bisphosphate (rxn10591; gapfilling)
Ribose 1,5-bisphosphate <=> D-Ribulose 1,5-bisphosphate (rxn10594; gapfilling)
NADH + 2 H+ + 2-(sulfomethyl)thiazolidine-4-carboxylic acid <=> NAD + sulfoethylcysteine (rxn10598; gapfilling)
S-homocitrate <=> H2O + cis-Homoaconitate (rxn10599; gapfilling)
NAD + L-sulfolactate <=> NADH + H+ + 3-Sulfopyruvate (rxn10601; gapfilling)
NADP + L-sulfolactate <=> NADPH + H+ + 3-Sulfopyruvate (rxn10602; gapfilling)
L-Cysteine + Sulfoacetaldehyde <=> H2O + H+ + 2-(sulfomethyl)thiazolidine-4-carboxylic acid (rxn10603; gapfilling)

These steps belong to the pathway Other reactions. (part 14 of 37)